CDR2 (cerebellar degeneration-related protein 2, 62kDa)
Signalling relations curated in SPIKE. Organism: Homo sapiens.

Interacts with: FOLR2 (Y2H) [PMID 17145710]; ASS1 (Y2H) [PMID 17145710]; MORF4L2 (Y2H) [PMID 17145710]